MNXR174241: phage SP3 DNase

Reaction: a trinucleotide (MNXM22185) + Dinucleotide-Nucleic-Acid (MNXM741745) = a single stranded DNA (MNXM82158)
Not balanced or not checked.
Compounds:
- a trinucleotide (MNXM22185; metacycM:Trinucleotides)
- Dinucleotide-Nucleic-Acid (MNXM741745; seedM:cpd26971), C10H12O8P*6, charge -1, SMILES [*]OC[C@H]1O[C@@H]([*])[C@H]([*])[C@@H]1OP(=O)([O-])OC[C@H]1O[C@@H]([*])[C@H]([*])[C@@H]1O[*]
- a single stranded DNA (MNXM82158; metacycM:Single-Stranded-DNAs), C15H21O19P4*5, charge -4, SMILES [*]OP(=O)([O-])OC[C@H]1O[C@@H]([*])C[C@@H]1OP(=O)([O-])OC[C@H]1O[C@@H]([*])C[C@@H]1OP(=O)([O-])OC[C@H]1O[C@@H]([*])C[C@@H]1OP(=O)([O-])O[*]
EC numbers: 3.1.11.4 (exodeoxyribonuclease (phage SP3-induced))

The same reaction in each source database:
- ModelSEED rxn17793 (phage SP3 DNase; 3.1.11.4-RXN.c; DNA 5'-dinucleotidohydrolase; bacteriophage SP3 deoxyribonuclease; deoxyribonucleate 5'-dinucleotidase; deoxyribonucleic 5'-dinucleotidohydrolase; exodeoxyribonuclease (phage SP3-induced)): Single-Stranded-DNAs = Dinucleotide-Nucleic-Acid + Trinucleotides
